ZNF524: pathway-derived functional interactions
Reactome functional interaction network. Organism: Homo sapiens.

- ZNF524 is acted on by [expression control] EGR1, YY1.